Caption: Piperine and piperidine-induced caspase pathway for activating cell apoptosis in cancer cells.
Paper: Anticancer Applications and Pharmacological Properties of Piperidine and Piperine: A Comprehensive Review on Molecular Mechanisms and Therapeutic Perspectives. Sicon Mitra, et al. Front Pharmacol. 2021;12:772418. PMC8776707, F5
Pathway figure: Anticancer Applications and Pharmacological Properties of Piperidine and Piperine: A Comprehensive Review on Molecular Mechanisms and Therapeutic Perspectives
